Organism: Homo sapiens

Regulation collected from pathway and interaction resources:
Binding partners, no direction known: TOM1L1 [HPRD, SPIKE; PMID 16169070]

Intercellular roles and location: intracellular

Target: CWF19L1
Identifier: Q69YN2
Protein name: Pre-mRNA splicing factor CWF19L1